CNGA4
Organism: Homo sapiens

Complexes listed under this subunit:
CNGB1, CNGA4 [Cellinker]
intracellular cyclic nucleotide activated cation channel complex: CNGB1, CNGA2, CNGA4, PEX5L [Compleat]